Organism: Heterogeomys cherriei (Cherrie's pocket gopher) (Orthogeomys cherriei)

Member: Cytochrome c oxidase subunit 1, gene MT-CO1, UniProt Q6EGI5, EC 7.1.1.9
  4 Fe(II)-[cytochrome c] + O2 + 8 H(+)(in) => 4 Fe(III)-[cytochrome c] + 2 H2O + 4 H(+)(out) [RHEA:11436]
  Cofactors: heme, Cu cation
  Location: Mitochondrion inner membrane; Multi-pass membrane protein
  Evidence for the pathway: by similarity

Pathway: oxidative phosphorylation (energy metabolism) in Heterogeomys cherriei (Cherrie's pocket gopher) (Orthogeomys cherriei).
